Guanine nucleotide-binding protein subunit gamma (STE18, UniProt P18852)

Organism: Saccharomyces cerevisiae S288C

Function:
G protein gamma subunit; forms a dimer with Ste4p to activate the mating signaling pathway, forms a heterotrimer with Gpa1p and Ste4p to dampen signaling; C-terminus is palmitoylated and farnesylated, which are required for normal signaling. - SGD

Regulation:
Guanine nucleotide-binding protein alpha-1 subunit inhibits (-) Guanine nucleotide-binding protein subunit gamma
Guanine nucleotide-binding protein subunit gamma activates (+) Cyclin-dependent kinase inhibitor FAR1
Guanine nucleotide-binding protein subunit gamma activates (+) Serine/threonine-protein kinase STE20
Guanine nucleotide-binding protein subunit gamma activates (+) Serine/threonine-protein kinase CLA4